Organism: Homo sapiens
Source: HGNC, functional category of intercellular communication
Parent category: transporter

Members (3):
- PANX1, PANX2, PANX3

Category: pannexin